cullin 9
KEGG ortholog K11970
Symbol: CUL9, PARC

Functional classification
KEGG Orthology (KO) > Brite Hierarchies > Protein families: genetic information processing > Ubiquitin system
Ubiquitin system > Ubiquitin ligases (E3) > Multi subunit Ring-finger type E3 > Cul9 complex > Cullin

Genes in model organisms
Homo sapiens (human): CUL9
Mus musculus (house mouse): Cul9
Rattus norvegicus (rat): Cul9
Danio rerio (zebrafish): wu:fc02b11

References
Skaar JR et al. PARC and CUL7 form atypical cullin RING ligase complexes. Cancer Res 67:2006-14 (2007) PMID:17332328
